Regulon: DAT1 regulon
Organism: Saccharomyces cerevisiae S288c
Source: YEASTRACT+
Targets: 216 genes: 0 with DNA binding evidence, 216 with expression evidence, 0 with both
Sign: positive means that the factor raises the gene's expression
Systematic name: YML113W
Product: Dat1p

Microarray analysis - WT vs TF Deletion (indirect evidence; Reimand 2010, PMID 20385592). Strain BY4741; S288C; R1158. Condition: Standard YPD conditions Dataset ewxtracted from The Longhorn Array Database (LAD). Transcription factor gene deletion. Genes negatively regulated (99):
PHO5, CTP1, PHO89, MAL33, POF1, PMP1, RPP1A, AHA1, YDR222W, PHM6, ASP1, MUS81, RPL12B, VMA3, VTC1, VAM7, CGR1, SCM4, ECL1, RPS27B, YHR054C, MSH1, SPL2, RPC10, PHO12,
BNR1, AIM20, BMT5, MMF1, SNL1, REE1, SNA3, NOP9, MDE1, RPA12, URA1, OAC1, RPL14A, RQT4, YKR040C, YKR041W, RPL22A, BMT6, XYL2, YLR124W, RPS28B, YLR366W, URA4, GMC2, YML122C,
NTE1, SML1, SPC2, CYB2, RCH1, BUB2, TVP18, LDO45, YMR181C, RGM1, YMR254C, PRM15, ATR2, YNL179C, MDG1, MEP2, AAH1, RPL16B, IDP3, SOL1, MSO1, HXT17, RIB4, INO4, ARG1,
YOR225W, ISU2, WTM2, WTM1, GPN2, YOR302W, CPA1, BIL1, YOR333C, MRS2, YOR389W, YPL278C, RBD2, RSA1, OYE3, YPL108W, MRX11, RMI1, PHO11, MRX3, YBR027C, YPK3, AAC3, CSH1

Microarray analysis - WT vs TF Deletion (indirect evidence; Reimand 2010, PMID 20385592). Strain BY4741; S288C; R1158. Condition: Standard YPD conditions Dataset ewxtracted from The Longhorn Array Database (LAD). Transcription factor gene deletion. Genes positively regulated (117):
RNQ1, FUS1, PGS1, ADP1, FUB1, PTC6, CDC39, OST4, YDL211C, COP1, VAM6, SLM3, DBP10, MCD1, ENA5, CTH1, UME6, ERD1, SYF1, PPZ2, SPP41, SNA2, FIT1, PRS2, MAM1,
YER138W-A, YFL068W, YFL067W, STE2, SEC4, YFR006W, RAI1, CLG1, KEX1, SCY1, SWC4, ERG25, AZR1, LSC2, GND2, YRF1-3, YHL050C, MYO1, YHR130C, YHR219W, UBP7, BAR1, MHO1, KCH1, SHE2,
YPK1, PHD1, VPS1, PTR2, YLL066C, DPS1, MLO50, EMP70, GAA1, AVL9, YLR311C, MMS22, BER1, CNA1, SST2, DAT1, PLB2, MSN2, DDR48, DML1, GAS3, CUS1, YRF1-6, PCL1, SEC21,
TEX1, SLA2, DMA2, INP52, YDJ1, LAP2, ACC1, AGA1, BIO5, BIO3, YNR077C, TOS7, HRD1, AKR2, HIR2, WHI2, FYV12, TUF1, YRF1-7, VIK1, TGS1, PPT2, BRO1, GCR1, KTR6,
SWI1, YPR078C, MRPL51, KRE6, YAR062W, YAR066W, YBL113C, TOD6, PIN4, NCL1, PIM1, GPI18, YBR032W, APQ13, LAS21, KAR2, YLR035C-A
